# N1a-N1b:*-C8y:C1c-C1c
KEGG reaction class RC00458 (atom-type changes at the reaction centre, the different atoms and the matched atoms)

Substrate-product pairs:
- L-Aspartate / N6-(1,2-Dicarboxyethyl)-AMP
- N-Isopropylammelide / Isopropylamine

Reactions:
- GTP + IMP + L-Aspartate <=> GDP + Orthophosphate + N6-(1,2-Dicarboxyethyl)-AMP (R01135)
- N-Isopropylammelide + H2O <=> Cyanuric acid + Isopropylamine (R05560)

Pathways:
- Alanine, aspartate and glutamate metabolism (rn00250)

Orthologs:
- adenylosuccinate synthase [EC:6.3.4.4] (K01939)
- N-isopropylammelide isopropylaminohydrolase [EC:3.5.4.42] (K08710)
